H1f3 (MGI:MGI:107502)
GO-CAM causal activity model. Organism: Mus musculus.

Annotated activities:
- H1f3 has DNA binding [direct assay: PMID 15562002]
- H1f3 acts causally upstream of or within regulation of transcription by RNA polymerase II [mutant phenotype: PMID 22701719]
- H1f3 acts causally upstream of or within chromatin organization [genetic interaction, mutant phenotype: PMID 12808097, PMID 22701719]
- H1f3 acts causally upstream of or within negative regulation of transcription by RNA polymerase II [genetic interaction: PMID 22083958]
- H1f3 has protein binding; input Nasp [physical interaction: PMID 10893414]
- H1f3 has structural constituent of chromatin [mutant phenotype: PMID 12808097]